Lipoprotein biosynthesis (signal peptide cleavage) in Rickettsia canadensis (strain McKiel)

Class: Protein modification

Member: Lipoprotein signal peptidase, gene lspA (A1E_03340), UniProt A8EZ20, EC 3.4.23.36
  Release of signal peptides from bacterial membrane prolipoproteins. Hydrolyzes -Xaa-Yaa-Zaa-|-(S,diacylglyceryl)Cys-, in which Xaa is hydrophobic (preferably Leu), and Yaa (Ala or Ser) and Zaa (Gly or Ala) have small, neutral side chains.
  Location: Cell inner membrane; Multi-pass membrane protein
  Function: This protein specifically catalyzes the removal of signal peptides from prolipoproteins.
  Evidence for the pathway: by sequence model
